RHEA:55616: lycopene epsilon-cyclase

Enzyme classification: EC 5.5.1.18, lycopene epsilon-cyclase
Equation: a carotenoid psi-end derivative = a carotenoid epsilon-end derivative
Left side:
- a carotenoid psi-end derivative [carotenoid ψ-end derivative]: CHEBI:139114; formula C19H27R, charge 0; SMILES */C=C(C)/C=C/C=C(C)/C=C/C=C(\C)CCC=C(C)C
Right side:
- a carotenoid epsilon-end derivative [carotenoid ε-end derivative]: CHEBI:139115; formula C19H27R, charge 0; SMILES */C=C(C)/C=C/C=C(C)/C=C/[C@H]1C(C)=CCCC1(C)C
Reaction SMILES (left to right): */C=C(C)/C=C/C=C(C)/C=C/C=C(\C)CCC=C(C)C>>*/C=C(C)/C=C/C=C(C)/C=C/[C@H]1C(C)=CCCC1(C)C
Status: approved, chemically balanced.
Cross-references: MetaCyc RXN-12495
General form of 2 reaction(s):
- all-trans-lycopene = delta-carotene (RHEA:53124)
- delta-carotene = epsilon-carotene (RHEA:53128)

Enzymes curated in Swiss-Prot (3 proteins, 3 organisms):
- Arabidopsis thaliana (Mouse-ear cress): LUT2, Lycopene epsilon cyclase, chloroplastic (Q38932; experimental; PMID:11226339, PMID:8837512)
- Oncidium hybrid cultivar (Orchid): LCY-E, Lycopene epsilon cyclase, chloroplastic (D9IL24; by similarity)
- Solanum lycopersicum (Tomato) (Lycopersicon esculentum): CRTL-E-1, Lycopene epsilon cyclase, chloroplastic (O65837; by similarity)

Literature: PMID:11226339, PMID:8837512, PMID:12712234
